Regulon: TyrR regulon
Organism: Shewanella oneidensis MR-1
Source: RegPrecise 3
Regulator type: Transcription factor
Regulation mode: activator
Size: 36 genes in 17 operons
Method: comparative genomics reconstruction; positions are relative to the first gene's start codon
Biological process: Amino acid utilization
Effector: Tyrosine; Phenylalanine
Regulator family: TyrR
Regulator locus tag: SO_1669
Regulog: TyrR - Shewanellaceae

Regulated operons:
- putA. Site: TTGTCAATCAAGCGTTACAT at -212 (score 4.8). Genes: putA (SO_3774): Proline dehydrogenase (EC 1.5.99.8) (Proline oxidase) / Delta-1-pyrroline-5-carboxylate dehydrogenase (EC 1.5.1.12).
- emrD. Site: ATGTAAGCTTAATTTTACAG at -152 (score 4.5). Genes: emrD (SO_2389): multidrug resistance protein D.
- liuR-liuA-liuB-liuC-liuD-liuE-liuF-liuG. Site: GTGGCAACAAGAATTGACAA at -105 (score 4.6). Genes: liuR (SO_1898): Predicted transcriptional regulator LiuR of leucine degradation pathway, MerR family; liuA (SO_1897): Isovaleryl-CoA dehydrogenase (EC 1.3.99.10); liuB (SO_1896): Methylcrotonyl-CoA carboxylase carboxyl transferase subunit (EC 6.4.1.4); liuC (SO_1895): Methylglutaconyl-CoA hydratase (EC 4.2.1.18); liuD (SO_1894): Methylcrotonyl-CoA carboxylase biotin-containing subunit (EC 6.4.1.4); liuE (SO_1893): Hydroxymethylglutaryl-CoA lyase (EC 4.1.3.4); liuF (SO_1892): Succinyl-CoA:3-ketoacid-coenzyme A transferase subunit A (EC 2.8.3.5); liuG (SO_1891): Succinyl-CoA:3-ketoacid-coenzyme A transferase subunit B (EC 2.8.3.5).
- tyrR. Site: CTGTAAACTAGGCTTGCCAC at -190 (score 4.7). Genes: tyrR (SO_1669): Transcriptional regulator of aromatic amino acid biosynthesis.
- brnQ. Site: GTGTAAACATAGGTTTGCAC at -121 (score 5). Genes: brnQ (SO_0949): Branched-chain amino acid transport system carrier protein.
- aroA. Sites: TAGTAACGTAAACTTGACGT at -101 (score 3.8); ATGTAGTGTGAAGTTGCCAT at -80 (score 3.6). Genes: aroA (SO_2404): 5-Enolpyruvylshikimate-3-phosphate synthase (EC 2.5.1.19).
- prlC. Site: GTGTAAATCCTAATTGAGAA at -147 (score 4.3). Genes: prlC (SO_4699): Oligopeptidase A (EC 3.4.24.70).
- hmgC-hmgB. Sites: ATGTAACAGTATCGTTCCAC at -323 (score 3.8); ACGTAATGATTAGTTTACAG at -239 (score 4.3). Genes: hmgC (SO_1670): Fumarylacetoacetase (EC 3.7.1.2); hmgB (SO_1671): Maleylacetoacetate isomerase (EC 5.2.1.2).
- tdo-kyn. Site: GTGTAAATAAAAAGTGGCAT at -175 (score 4.5). Genes: tdo (SO_4414): tryptophan 2,3-dioxygenase; kyn (SO_4413): kynureninase (tryptophan degradation).
- mdeA. Site: ATGTAACAACTTAGTTACAG at -197 (score 3.9). Genes: mdeA (SO_1812): Methionine gamma-lyase (EC 4.4.1.11).
- pep3. Site: ATGGTAATTTTTAGTTACAA at -173 (score 4.2). Genes: pep3 (SO_3844): peptidase, M13 family.
- ivdA-ivdB-ivdC-ivdD-ivdE-ivdF-ivdG. Site: CTGTAAATCCTGACTGACAA at -159 (score 4.4). Genes: ivdA (SO_1677): 3-ketoacyl-CoA thiolase [isoleucine degradation] (EC 2.3.1.16); ivdB (SO_1678): Methylmalonate-semialdehyde dehydrogenase (EC 1.2.1.27); ivdC (SO_1679): Branched-chain acyl-CoA dehydrogenase (EC 1.3.99.12); ivdD (SO_1680): Enoyl-CoA hydratase [valine degradation] (EC 4.2.1.17) / Enoyl-CoA hydratase [isoleucine degradation] (EC 4.2.1.17); ivdE (SO_1681): 3-hydroxyisobutyryl-CoA hydrolase (EC 3.1.2.4); ivdF (SO_1682): 3-hydroxyisobutyrate dehydrogenase (EC 1.1.1.31); ivdG (SO_1683): 3-hydroxyacyl-CoA dehydrogenase [isoleucine degradation] (EC 1.1.1.35).
- phhA-phhB. Site: TTGTAATATTTGCTTTACGT at -122 (score 4.4). Genes: phhA (SO_1666): Phenylalanine-4-hydroxylase (EC 1.14.16.1); phhB (SO_1667): Pterin-4-alpha-carbinolamine dehydratase (EC 4.2.1.96).
- aceB-aceA. Site: GTGTAATCATTGTTTTTCGA at -372 (score 3.7). Genes: aceB (SO_1483): Malate synthase (EC 2.3.3.9); aceA (SO_1484): Isocitrate lyase (EC 4.1.3.1).
- bkdA1-bkdA2-bkdB. Site: TTGTAAAGCAATATATACAT at -160 (score 4.9). Genes: bkdA1 (SO_2339): Branched-chain alpha-keto acid dehydrogenase, E1 component, alpha subunit (EC 1.2.4.4); bkdA2 (SO_2340): Branched-chain alpha-keto acid dehydrogenase, E1 component, beta subunit (EC 1.2.4.4); bkdB (SO_2341): Dihydrolipoamide acyltransferase component of branched-chain alpha-keto acid dehydrogenase complex (EC 2.3.1.168).
- ldh. Site: GTGGAAAGCTAGATTGCCAC at -154 (score 5.2). Genes: ldh (SO_2638): Leucine dehydrogenase (EC 1.4.1.9).
- tyrB. Site: TCGGCAGGCTTTTTTGCCAG at -155 (score 3.5). Genes: tyrB (SO2406): Tyrosine aminotransferase (EC 2.6.1.42).
